Casini2022 - Methanothermobacter marburgensis Marburg (BioModels MODEL2211290003): Pyrimidine Biosynthesis
Organism: Methanothermobacter marburgensis str. Marburg
42 reactions and 23 genes.

1. PyrBI: Aspartate carbamoyltransferase, EC 2.1.3.2
   L-Aspartate + Carbamoyl phosphate ⇌ N-Carbamoyl-L-aspartate, Ureidosuccinic acid + Intracellular proton, H+_c + Phosphate  (cytosol)
   Genes: ISG34_00010

2. PyrC: Dihydroorotase, EC 3.5.2.3
   N-Carbamoyl-L-aspartate, Ureidosuccinic acid + Intracellular proton, H+_c ⇌ (S)-Dihydroorotate, (S)-4,5-Dihydroorotate, L-Dihydroorotate, L-Dihydroorotic acid + water  (cytosol)
   Genes: ISG34_07455

3. PyrDK: Dihydroorotate dehydrogenase, EC 1.3.1.14
   (S)-Dihydroorotate, (S)-4,5-Dihydroorotate, L-Dihydroorotate, L-Dihydroorotic acid + NAD+ ⇌ Orotate, Orotic acid, Uracil-6-carboxylic acid + NADH + Intracellular proton, H+_c  (cytosol)
   Genes: ISG34_07875 and ISG34_07870

4. Anaerobic ribonucleoside-triphosphate reductase (dgdp), EC 1.1.98.6
   formate + Guanosine 5'-triphosphate + Intracellular proton, H+_c → carbon dioxide + dGTP, 2'-Deoxyguanosine 5'-triphosphate, Deoxyguanosine 5'-triphosphate, Deoxyguanosine triphosphate + water  (cytosol)
   Genes: ISG34_00605

5. PyrE: Orotate phosphoribosyltransferase, EC 2.4.2.10
   Orotate, Orotic acid, Uracil-6-carboxylic acid + 5-Phospho-alpha-D-ribose 1-diphosphate ⇌ Orotidine 5'-phosphate, Orotidylic acid + Diphosphate + Intracellular proton, H+_c  (cytosol)
   Genes: ISG34_02130 and ISG34_06255

6. PyrF: Orotidine-5'-phosphate decarboxylase, EC 4.1.1.23
   Intracellular proton, H+_c + Orotidine 5'-phosphate, Orotidylic acid → carbon dioxide + UMP, Uridylic acid, Uridine monophosphate, Uridine 5'-monophosphate  (cytosol)
   Genes: ISG34_02880

7. 5'-nucleotidase (UMP), EC 3.1.3.5
   water + UMP, Uridylic acid, Uridine monophosphate, Uridine 5'-monophosphate ⇌ Phosphate + Uridine  (cytosol)
   Genes: ISG34_00375 or ISG34_00110

8. Upt: Uracil phosphoribosyltransferase, EC 2.4.2.9
   5-Phospho-alpha-D-ribose 1-diphosphate + Uracil ⇌ Diphosphate + UMP, Uridylic acid, Uridine monophosphate, Uridine 5'-monophosphate + Intracellular proton, H+_c  (cytosol)
   Genes: ISG34_07395

9. PyrH: Uridylate kinase, EC 2.7.4.22
   ATP + UMP, Uridylic acid, Uridine monophosphate, Uridine 5'-monophosphate + Intracellular proton, H+_c → ADP + UDP, Uridine 5'-diphosphate  (cytosol)
   Genes: ISG34_06270

10. Ndk: Nucleoside-diphosphate kinase (ATP:UDP), EC 2.7.4.6
   ATP + UDP, Uridine 5'-diphosphate → ADP + UTP, Uridine 5'-triphosphate, Uridine triphosphate  (cytosol)
   Genes: ISG34_03520

11. Nucleoside-triphosphatase (UTP), EC 3.6.1.15
   water + UTP, Uridine 5'-triphosphate, Uridine triphosphate → Intracellular proton, H+_c + Phosphate + UDP, Uridine 5'-diphosphate  (cytosol)
   Genes: ISG34_07205

12. Dcd: deoxycytidine triphosphate deaminase, CTP aminohydrolase, EC 3.5.4.13
   Cytidine triphosphate + Intracellular proton, H+_c + water ⇌ Ammonia + UTP, Uridine 5'-triphosphate, Uridine triphosphate  (cytosol)
   Genes: ISG34_02070

13. PyrG: CTP synthase (glutamine), EC 6.3.4.2
   ATP + L-Glutamine + water + UTP, Uridine 5'-triphosphate, Uridine triphosphate → ADP + Cytidine triphosphate + L-Glutamate + 2 Intracellular proton, H+_c + Phosphate  (cytosol)
   Genes: ISG34_04045

14. Nucleoside-triphosphatase (CTP), EC 3.6.1.15
   Cytidine triphosphate + water → Cytidine diphosphate + Intracellular proton, H+_c + Phosphate  (cytosol)
   Genes: ISG34_07205

15. Ndk: Nucleoside-diphosphate kinase (ATP:CDP), EC 2.7.4.6
   ATP + Cytidine diphosphate → ADP + Cytidine triphosphate  (cytosol)
   Genes: ISG34_03520

16. THEP1: nucleoside triphosphatase (CTP:CDP), EC 3.6.1.15
   Cytidine triphosphate + water → Cytidine diphosphate + Intracellular proton, H+_c + Phosphate  (cytosol)
   Genes: ISG34_07205

17. Nrd: Ribonucleoside-diphosphate reductase (CDP), EC 1.17.4.1
   Cytidine diphosphate + Reduced thioredoxin → dCDP, 2'-Deoxycytidine diphosphate, 2'-Deoxycytidine 5'-diphosphate + water + Oxidized thioredoxin  (cytosol)
   Genes: MTBMA_RS05055 [MTBMA_c10330] and MTBMA_RS09240 [MTBMA_c10320]

18. Ndk: Nucleoside-diphosphate kinase (ATP:dCDP), EC 2.7.4.6
   ATP + dCDP, 2'-Deoxycytidine diphosphate, 2'-Deoxycytidine 5'-diphosphate → ADP + dCTP, Deoxycytidine 5'-triphosphate, Deoxycytidine triphosphate, 2'-Deoxycytidine 5'-triphosphate  (cytosol)
   Genes: ISG34_03520

19. Nucleoside-triphosphatase (dCTP), EC 3.6.1.15
   dCTP, Deoxycytidine 5'-triphosphate, Deoxycytidine triphosphate, 2'-Deoxycytidine 5'-triphosphate + water → dCDP, 2'-Deoxycytidine diphosphate, 2'-Deoxycytidine 5'-diphosphate + Intracellular proton, H+_c + Phosphate  (cytosol)
   Genes: ISG34_07205

20. Cmk: Cytidylate kinase (CMP), EC 2.7.4.25
   ATP + CMP, Cytidine-5'-monophosphate, Cytidylic acid, Cytidine monophosphate + Intracellular proton, H+_c → ADP + Cytidine diphosphate  (cytosol)
   Genes: ISG34_02580

21. Anaerobic ribonucleoside-triphosphate reductase (dctp), EC 1.1.98.6
   formate + Cytidine triphosphate + Intracellular proton, H+_c → carbon dioxide + dCTP, Deoxycytidine 5'-triphosphate, Deoxycytidine triphosphate, 2'-Deoxycytidine 5'-triphosphate + water  (cytosol)
   Genes: ISG34_00605

22. Dcd: deoxycytidine triphosphate deaminase, dCTP aminohydrolase, EC 3.5.4.13
   dCTP, Deoxycytidine 5'-triphosphate, Deoxycytidine triphosphate, 2'-Deoxycytidine 5'-triphosphate + Intracellular proton, H+_c + water ⇌ dUTP, 2'-Deoxyuridine 5'-triphosphate, Deoxyuridine triphosphate + Ammonia  (cytosol)
   Genes: ISG34_02070

23. Nucleoside-triphosphatase (dUTP), EC 3.6.1.15
   dUTP, 2'-Deoxyuridine 5'-triphosphate, Deoxyuridine triphosphate + water → dUDP, 2'-Deoxyuridine 5'-diphosphate + Intracellular proton, H+_c + Phosphate  (cytosol)
   Genes: ISG34_07205

24. Ndk: Nucleoside-diphosphate kinase (ATP:dUDP), EC 2.7.4.6
   ATP + dUDP, 2'-Deoxyuridine 5'-diphosphate → ADP + dUTP, 2'-Deoxyuridine 5'-triphosphate, Deoxyuridine triphosphate  (cytosol)
   Genes: ISG34_03520

25. Dut: deoxyuridine 5'-triphosphate nucleotidohydrolase, DUTP diphosphatase, EC 3.6.1.23
   dUTP, 2'-Deoxyuridine 5'-triphosphate, Deoxyuridine triphosphate + water ⇌ dUMP, Deoxyuridylic acid, Deoxyuridine monophosphate, Deoxyuridine 5'-phosphate, 2'-Deoxyuridine 5'-phosphate + 2 Intracellular proton, H+_c + Diphosphate  (cytosol)
   Genes: ISG34_00945

26. 5'-nucleotidase (dUMP), EC 3.1.3.5
   dUMP, Deoxyuridylic acid, Deoxyuridine monophosphate, Deoxyuridine 5'-phosphate, 2'-Deoxyuridine 5'-phosphate + water ⇌ Deoxyuridine, 2-Deoxyuridine, 2'-Deoxyuridine + Phosphate  (cytosol)
   Genes: ISG34_00375 or ISG34_00110

27. ThyA/TSase: Thymidylate synthase, EC 2.1.1.45
   dUMP, Deoxyuridylic acid, Deoxyuridine monophosphate, Deoxyuridine 5'-phosphate, 2'-Deoxyuridine 5'-phosphate + 5,10-Methylenetetrahydrofolate ⇌ dTMP, Thymidine 5'-phosphate, Deoxythymidine 5'-phosphate, Thymidylic acid, 5'-Thymidylic acid, Thymidine monophosphate, Deoxythymidylic acid, Thymidylate + 7,8-dihydrofolate monoglutamate  (cytosol)
   Genes: ISG34_05750

28. 5'-nucleotidase (dTMP), EC 3.1.3.5
   dTMP, Thymidine 5'-phosphate, Deoxythymidine 5'-phosphate, Thymidylic acid, 5'-Thymidylic acid, Thymidine monophosphate, Deoxythymidylic acid, Thymidylate + water ⇌ Phosphate + Thymidine, Deoxythymidine  (cytosol)
   Genes: ISG34_00375 or ISG34_00110

29. ThyA/TSase: Thymidylate synthase, EC 2.1.1.45
   dUMP, Deoxyuridylic acid, Deoxyuridine monophosphate, Deoxyuridine 5'-phosphate, 2'-Deoxyuridine 5'-phosphate + 5-Methyl-H4MPT, 5-Methyl-5,6,7,8-tetrahydromethanopterin ⇌ dTMP, Thymidine 5'-phosphate, Deoxythymidine 5'-phosphate, Thymidylic acid, 5'-Thymidylic acid, Thymidine monophosphate, Deoxythymidylic acid, Thymidylate + 5,6,7,8-Tetrahydromethanopterin, tetrahydromethanopterin, THMPT  (cytosol)
   Genes: ISG34_05750

30. Tmk: DTMP kinase, EC 2.7.4.9
   ATP + dTMP, Thymidine 5'-phosphate, Deoxythymidine 5'-phosphate, Thymidylic acid, 5'-Thymidylic acid, Thymidine monophosphate, Deoxythymidylic acid, Thymidylate + Intracellular proton, H+_c → ADP + dTDP, Deoxythymidine 5'-diphosphate  (cytosol)
   Genes: ISG34_01705

31. Ndk: Nucleoside-diphosphate kinase (ATP:dTDP), EC 2.7.4.6
   ATP + dTDP, Deoxythymidine 5'-diphosphate → ADP + dTTP, Deoxythymidine triphosphate, Deoxythymidine 5'-triphosphate, TTP  (cytosol)
   Genes: ISG34_03520

32. Nucleoside-triphosphatase (dTTP), EC 3.6.1.39
   dTTP, Deoxythymidine triphosphate, Deoxythymidine 5'-triphosphate, TTP + water → dTDP, Deoxythymidine 5'-diphosphate + Intracellular proton, H+_c + Phosphate  (cytosol)
   Genes: ISG34_07205

33. Anaerobic ribonucleoside-triphosphate reductase (dutp), EC 1.1.98.6
   formate + UTP, Uridine 5'-triphosphate, Uridine triphosphate + Intracellular proton, H+_c → carbon dioxide + dUTP, 2'-Deoxyuridine 5'-triphosphate, Deoxyuridine triphosphate + water  (cytosol)
   Genes: ISG34_00605

34. Cmk: Cytidylate kinase (dCMP), EC 2.7.4.25
   ATP + dCMP, Deoxycytidylic acid, Deoxycytidine monophosphate, Deoxycytidylate, 2'-Deoxycytidine 5'-monophosphate + Intracellular proton, H+_c → ADP + dCDP, 2'-Deoxycytidine diphosphate, 2'-Deoxycytidine 5'-diphosphate  (cytosol)
   Genes: ISG34_02580

35. Tmk: Uridylate kinase (dUMP), EC 2.7.4.9
   ATP + dUMP, Deoxyuridylic acid, Deoxyuridine monophosphate, Deoxyuridine 5'-phosphate, 2'-Deoxyuridine 5'-phosphate + Intracellular proton, H+_c → ADP + dUDP, 2'-Deoxyuridine 5'-diphosphate  (cytosol)
   Genes: ISG34_01705

36. Dcd: deoxycytidine triphosphate deaminase, CTP aminohydrolase, EC 3.5.4.30
   dCTP, Deoxycytidine 5'-triphosphate, Deoxycytidine triphosphate, 2'-Deoxycytidine 5'-triphosphate + 2 water → dUMP, Deoxyuridylic acid, Deoxyuridine monophosphate, Deoxyuridine 5'-phosphate, 2'-Deoxyuridine 5'-phosphate + Ammonia + Diphosphate + Intracellular proton, H+_c  (cytosol)
   Genes: ISG34_02070

37. PyrG: CTP synthase (ammonia), EC 6.3.4.2
   ATP + Ammonia + UTP, Uridine 5'-triphosphate, Uridine triphosphate → ADP + Cytidine triphosphate + 2 Intracellular proton, H+_c + Phosphate  (cytosol)
   Genes: ISG34_04045

38. Ribonucleoside-diphosphate reductase (UDP), EC 1.17.4.1
   Reduced thioredoxin + UDP, Uridine 5'-diphosphate → dUDP, 2'-Deoxyuridine 5'-diphosphate + water + Oxidized thioredoxin  (cytosol)
   Genes: MTBMA_RS05055 [MTBMA_c10330] and MTBMA_RS09240 [MTBMA_c10320]

39. 5'-nucleotidase (dCMP), EC 3.1.3.5
   dCMP, Deoxycytidylic acid, Deoxycytidine monophosphate, Deoxycytidylate, 2'-Deoxycytidine 5'-monophosphate + water ⇌ Deoxycytidine, 2'-Deoxycytidine + Phosphate  (cytosol)
   Genes: ISG34_00375 or ISG34_00110

40. 5'-nucleotidase (dGMP), EC 3.1.3.5
   dGMP, 2'-Deoxyguanosine 5'-monophosphate, 2'-Deoxyguanosine 5'-phosphate, Deoxyguanylic acid, Deoxyguanosine monophosphate + water ⇌ Deoxyguanosine + Phosphate  (cytosol)
   Genes: ISG34_00375 or ISG34_00110

41. 5'-nucleotidase (CMP), EC 3.1.3.5
   CMP, Cytidine-5'-monophosphate, Cytidylic acid, Cytidine monophosphate + water ⇌ Cytidine + Phosphate  (cytosol)
   Genes: ISG34_00375 or ISG34_00110

42. ATP:cytidine 5'-phosphotransferase, EC 2.7.1.213
   ATP + Cytidine → ADP + CMP, Cytidine-5'-monophosphate, Cytidylic acid, Cytidine monophosphate + Intracellular proton, H+_c  (cytosol)
   Genes: ISG34_00635